MNXR122177: thiosulfate--thiol sulfurtransferase

Reaction: thiosulfate (MNXM1094289) + 2 a thiol (MNXM54) = hydrogen sulfide (MNXM1366460) + sulfite (MNXM726339) + an organic disulfide (MNXM729959)
Not balanced or not checked.
Compounds:
- thiosulfate (MNXM1094289; chebi:33542), HO3S2, charge -1, SMILES [H]SS(=O)(=O)[O-]
- a thiol (MNXM54; chebi:29256), H4S*, charge 0, SMILES [H]S[*]([H])([H])[H]
- hydrogen sulfide (MNXM1366460; chebi:29919), HS, charge -1, SMILES [H][S-]
- sulfite (MNXM726339; chebi:17359), O3S, charge -2, SMILES O=S([O-])[O-]
- an organic disulfide (MNXM729959; chebi:35489), S2*2, charge 0, SMILES [*]SS[*]
EC numbers: 2.8.1.3 (thiosulfate--thiol sulfurtransferase)

The same reaction in each source database:
- MetaCyc RXN-8202: thiosulfate + 2 a thiol => sulfite + hydrogen sulfide + a disulfide + H+
